phenylmercury acetate degradation in an organism that the file does not name
Subsystem of OptFlux repository model iCyc792, a genome-scale metabolic model of an organism that the file does not name. It holds 1 reaction and 1 gene.
The model file names no subsystems; reactions are grouped by the subsystem or pathway that their identifiers have in BiGG, VMH, KEGG or MetaCyc, so a group may be only a fragment of its pathway.

reaction | equation | compartment | EC | gene rule | PMID
rxn02021: Hg:NADP+ oxidoreductase | NADP + Hg <-> H+ + NADPH + Hg2+ | cytosol | 1.16.1.1 | PCC7424_4940 | -